Possible Homo sapiens genes, matched automatically to the figure's text: SIK1, PER2, GRB2, VIP, PER1, IRS1, EIF4E, TSC2, TSC1, TBC1D7, RHEB, MLST8, PTEN, PDK1, DEPTOR

Caption: Light at night activates ERK MAPK and mTORC1 pathways in the SCN by the neurotransmitter glutamate and PACAP. ERK MAPK in turn activates MSK to phosphorylate CREB and activated Per transcription. ERK MAPK also activated MNK, which in turn phosphorylates the cap-binding protein eIF4E at Ser209 and regulate mRNA translation. The mTORC1 activation also regulates translation through downstream translation pathway effectors such as S6Ks and 4E-BPs, etc. Phosphorylated S6K regulates circadian ribosomal biogenesis. Phosphorylation of 4E-BP activated eIF4E dependent translation. The ERK MAPK and mTOR pathways converge on eIF4E to regulate cap-dependent translation of Per1, Per2, Vip mRNAs, which play important roles in photic entrainment of the circadian clock and SCN cell synchronization. Circadian mTOR activities are controlled by the circadian clock via complex mechanisms, one of which may be through the interaction of Per2 with TSC1.
Paper: The trilateral interactions between mammalian target of rapamycin (mTOR) signaling, the circadian clock, and psychiatric disorders: an emerging model. Rubal Singla, et al. Transl Psychiatry. 2022;12:355. PMC9433414, F3
Pathway figure: Interaction between the circadian clock and mTOR-related signaling transduction pathways
